Hypoxanthine
Gallus gallus, Comparative Toxicogenomics Database, MeSH D019271

Effects on cell and tissue processes:
- [Thiram affects xanthine metabolic process] which results in decreased abundance of Hypoxanthine, in Heart (PMID 36288636)
